MNXR206789: reaction in the MetaNetX namespace

Reaction: N-despropyl ropinirole [side 1] = N-despropyl ropinirole [side 2]
Mass and charge balanced. Transport between compartments.
Compounds:
- N-despropyl ropinirole (MNXM158515; chebi:172324), C13H18N2O, charge 0, SMILES CCCNCCC1=CC=CC2=C1CC(=O)N2

The same reaction in each source database:
- VMH RPN_104557te: SKF 104557  (N-Despropyl Ropinirole) [cytosol] => SKF 104557  (N-Despropyl Ropinirole) [extracellular]
- VMH RPN_104557tepp: SKF 104557  (N-Despropyl Ropinirole) [cytosol] => SKF 104557  (N-Despropyl Ropinirole) [periplasm]
- VMH RPN_104557tex: SKF 104557  (N-Despropyl Ropinirole) [extracellular] => SKF 104557  (N-Despropyl Ropinirole) [periplasm]
- VMH RPN_96990te: SKF 96990 [cytosol] => SKF 96990 [extracellular]
- VMH RPN_96990tepp: SKF 96990 [cytosol] => SKF 96990 [periplasm]
- VMH RPN_96990tex: SKF 96990 [extracellular] => SKF 96990 [periplasm]
